A drug

[Properties]
  Formula: (C6H13NO5)2. H2SO4
  Exact mass: 456.1261
  Mol weight: 456.42

[Efficacy]
  Antirheumatic

Name of this drug: Glucosamine sulfate
KEGG drug D08023
Also called: Dona (TN)

[Classification]
  Anatomical Therapeutic Chemical (ATC) classification > M MUSCULO-SKELETAL SYSTEM > M01 ANTIINFLAMMATORY AND ANTIRHEUMATIC PRODUCTS > M01A ANTIINFLAMMATORY AND ANTIRHEUMATIC PRODUCTS, NON-STEROIDS > M01AX Other antiinflammatory and antirheumatic agents, non-steroids > M01AX05 Glucosamine

[Comment]
  ATC code: M01AX05
  Chemical structure group: DG00760

[Cross-references]
  CAS: 14999-43-0
  PubChem: 96024716
  LigandBox: D08023
  NIKKAJI: J252.947E
